Organism: Homo sapiens

Regulation collected from pathway and interaction resources:
1. HNF4A (Hepatocyte nuclear factor 4-alpha) induces transcription of [this gene product] [TransmiR; PMID 23775631]

Target: hsa-miR-412-5p
Identifier: MIMAT0026557